Vascular Endothelium and Coagulation: Homeostasis, Disease, and Treatment, with a Focus on the Von Willebrand Factor and Factors VIII and V
The Vascular Endothelium and Coagulation: Homeostasis, Disease, and Treatment, with a Focus on the Von Willebrand Factor and Factors VIII and V. Juan A. De Pablo-Moreno, et al. Int J Mol Sci. 2022 Aug;23(15):8283. PMC9425441, F2

The fibrinolytic process. This pathway is modulated by proteases and clotting factors that stimulate the transformation of plasminogen into plasmin, which is in turn responsible for the subsequent degradation of fibrin. t-PA, tissue plasminogen activator; u-PA, urokinase; PAI-1, plasminogen activator inhibitor-1; A2AP, α2-antiplasmin; FXIa, activated factor XI; FXIIa, activated factor XII; KK, kallikrein; (+), activation; (–), inhibition.
